# L21_leader regulon

Organism: Lactobacillus reuteri JCM 1112
Source: RegPrecise 3
Regulator type: RNA regulatory element
Size: 3 genes in 1 operons
Method: comparative genomics reconstruction; positions are relative to the first gene's start codon

Regulated operons:
Operon rplU-ysxB-rpmA
  Element: CCAACAACTACAACC... at -89 (score 50.6)
  rplU (LAR_1124): LSU ribosomal protein L21p
  ysxB (LAR_1123): FIG139598: Potential ribosomal protein
  rpmA (LAR_1122): LSU ribosomal protein L27p

Biological process: Ribosome biogenesis
Regulator family: RF00559
Regulog: L21_leader - Lactobacillaceae
